Organism: Rhodopseudomonas palustris (strain BisB5)

Sub-pathway: L-threonine from L-aspartate
Step 4 of 5: Homoserine kinase, gene thrB (RPD_4029), UniProt Q131J1, EC 2.7.1.39
  L-homoserine + ATP = O-phospho-L-homoserine + ADP + H(+) [RHEA:13985]
  Evidence for the pathway: by sequence model

Pathway: L-threonine biosynthesis (amino-acid biosynthesis) in Rhodopseudomonas palustris (strain BisB5).
